Curated chemical-gene interactions, Comparative Toxicogenomics Database
Organism: Macaca mulatta

The compound analog binds to protein:
- CYP19A1 (PMID 9720668)

Compound: vorozole (MeSH C060523)
